EC 2.8.4.1: coenzyme-B sulfoethylthiotransferase (BRENDA) (part 1 of 4)
BRENDA pathways: coenzyme M biosynthesis
KEGG pathways: Methane metabolism; Microbial metabolism in diverse environments
MetaCyc pathways: methyl-coenzyme M reduction to methane

Signor, L.; Knuppe, C.; Hug, R.; Schweizer, B.; Pfaltz, A.; Jaun, B. Methane formation by reaction of a methyl thioether with a photo-excited nickel thiolate-a process mimicking methanogenesis in archaea (2000), Chem. Eur. J., 6, 3508-3516.
Organisms: Methanobacterium sp.
Natural substrates and products: methyl coenzyme M + coenzyme B -> methane + CoM-S-S-CoB (key enzyme in methane formation by methanogenic Archaea)
Substrates and products: several bifunctional substrates tested, substrates contain both an aliphatic thiol and a methyl thioether function
Cofactors: F-430; enzyme consists of 2 symmetry-equivalent active sites containing one molecule of the hydroporphinoid nickel complex coenzyme F-430, enzyme is active only if the metal center of coenzyme F-430 is in the nickel(I) form
Metals and ions: Ni(2+)

Ermler, U.; Grabarse, W.; Shima, S.; Goubeaud, M.; Thauer, R.K. Crystal structure of methyl-coenzyme M reductase: the key enzyme of biological methane formation (1997), Science, 278, 1457-1462.
Organisms: Methanothermobacter thermautotrophicus
Reaction and mechanism: methyl-CoM + CoB = CoM-S-S-CoB + methane (proposed reaction mechanism uses a radical intermediate and a nickel organic compound. Suggested solutions for enzyme state, structure, reaction cycle and binding mechanism for the enzyme are given)
Natural substrates and products: methyl coenzyme M + coenzyme B -> methane + CoM-S-S-CoB (strictly anaerobic conditions); methyl coenzyme M + coenzyme B -> methane + CoM-S-S-CoB (key enzyme in methane formation by methanogenic Archaea)
Cofactors: F-430; 2 molecules of the nickel porphinoid coenzyme F-430 are embedded between the subunits, forming 2 structurally identical active sites
Metals and ions: Ni(2+)
Activators (+): Ti(III) citrate (activation of the oxidized state of enzyme)
Subunits: hexamer (alpha2,beta2,gamma2)
Molecular weight: 300000 Da

Goubeau, M.; Schreiner, G.; Thauer, R.K. Purified methyl-coenzyme-M reductase is activated when the enzyme-bound coenzyme F-430 is reduced to the nickel(I) oxidation state by titanium(III) citrate (1997), Eur. J. Biochem., 243, 110-114.
Organisms: Methanothermobacter thermautotrophicus, Methanothermobacter thermautotrophicus Marburg / DSM 2133
Natural substrates and products: methyl coenzyme M + coenzyme B -> methane + CoM-S-S-CoB (methanogenesis) [Methanothermobacter thermautotrophicus, Methanothermobacter thermautotrophicus Marburg / DSM 2133]
Cofactors: F-430 (2 mol nickel porphinoid/mol enzyme, prosthetic group) [Methanothermobacter thermautotrophicus]
Metals and ions: Ni(2+) [Methanothermobacter thermautotrophicus]
Activators (+): Ti(III) citrate (conversion from the ox1 to the red1 state, maximal activation after 30 min, 20 mM Ti(III) at pH 9.0 and room temperature or pH 7.0 and 60°C, optimal pH for activation of isoenzyme II is 10.0, enzyme is activated when the enzyme bound coenzyme F-430 is reduced to the Ni(I) state) [Methanothermobacter thermautotrophicus]
Specific activity: activity measured at 92% N2, 8% H2 [Methanothermobacter thermautotrophicus]; 100 µmol/min/mg [Methanothermobacter thermautotrophicus]
Subunits: hexamer (alpha2,beta2,gamma2) [Methanothermobacter thermautotrophicus]
Molecular weight: 300000 Da [Methanothermobacter thermautotrophicus]
pH optimum: 7-7.2 (assay at) [Methanothermobacter thermautotrophicus]
Temperature optimum: 65 °C (assay at) [Methanothermobacter thermautotrophicus]
pH stability: 9 (above this pH value and 60°C isoenzyme I is slowly denatured) [Methanothermobacter thermautotrophicus]
Thermal stability: 60 °C (pH above 9.0 isoenzyme I is slowly denatured) [Methanothermobacter thermautotrophicus]
Storage: 4°C, pH 7.0, 4 h, 50% loss of activity of red1 form [Methanothermobacter thermautotrophicus]; storage in frozen stage not possible, thawing leads to a rapid loss of activity [Methanothermobacter thermautotrophicus]
Purification: 4°C, strictly anaerobic conditions, fractional ammonium-sulfate precipitation [Methanothermobacter thermautotrophicus]; copurification of isoenzymes, separation of isoenzymes by anion-exchange chromatography [Methanothermobacter thermautotrophicus]

Bonacker, L.G.; Baudner, S.; Morschel, E.; Bocher, R.; Thauer, R.K. Properties of the two isoenzymes of methyl-coenzyme M reductase in Methanobacterium thermoautotrophicum (1993), Eur. J. Biochem., 217, 587-595.
Organisms: Methanothermobacter thermautotrophicus, Methanothermobacter thermautotrophicus Marburg / DSM 2133
Protein: produces different isoenzymes under different growth conditions [Methanothermobacter thermautotrophicus]
Reaction and mechanism: methyl-CoM + CoB = CoM-S-S-CoB + methane (ternary complex type) [Methanothermobacter thermautotrophicus]
Natural substrates and products: methyl coenzyme M + coenzyme B -> methane + CoM-S-S-CoB (rate limiting step in methanogenesis) [Methanothermobacter thermautotrophicus, Methanothermobacter thermautotrophicus Marburg / DSM 2133]; methyl coenzyme M + coenzyme B -> methane + CoM-S-S-CoB (energy metabolism of all methanogenic archaea) [Methanothermobacter thermautotrophicus, Methanothermobacter thermautotrophicus Marburg / DSM 2133]
Substrates and products: methyl-coenzyme M + coenzyme B -> methane + CoM-S-S-CoB [Methanothermobacter thermautotrophicus, Methanothermobacter thermautotrophicus Marburg / DSM 2133]
Cofactors: F-430 (nickel porphinoid coenzyme M) [Methanothermobacter thermautotrophicus]; F-430 (2 mol coenzyme F-430/mol enzyme) [Methanothermobacter thermautotrophicus]; F-430 (2 mol nickel porphinoid/mol enzyme, prosthetic group) [Methanothermobacter thermautotrophicus]
Metals and ions: Ni(2+) (2 mol Ni/mol enzyme) [Methanothermobacter thermautotrophicus]
Inhibitors (-): 3-bromopropanesulfonate (most potent inhibitor, competitive with respect to methyl-coenzyme M) [Methanothermobacter thermautotrophicus]
Ki: 0.0001 mM for 3-bromopropanesulfonate (for both isoenzymes) [Methanothermobacter thermautotrophicus]
KM: 0.1-0.3 mM for coenzyme B (isoenzyme I) [Methanothermobacter thermautotrophicus]; 0.4-0.6 mM for coenzyme B (isoenzyme II) [Methanothermobacter thermautotrophicus]; 0.6-0.8 mM for methyl coenzyme M (isoenzyme I) [Methanothermobacter thermautotrophicus]; 1.3-1.5 mM for methyl coenzyme M (isoenzyme II) [Methanothermobacter thermautotrophicus]
Specific activity: 4.5 µmol/min/mg (isoenzyme I) [Methanothermobacter thermautotrophicus]; 11.7 µmol/min/mg (isoenzyme II) [Methanothermobacter thermautotrophicus]
Localisation: cytoplasm [Methanothermobacter thermautotrophicus]; membrane (on the inner surface of the cytoplasmic membrane) [Methanothermobacter thermautotrophicus]
Subunits: hexamer (alpha2,beta2,gamma2) [Methanothermobacter thermautotrophicus]
Molecular weight: 300000 Da [Methanothermobacter thermautotrophicus]
pH optimum: 7-7.5 (isoenzyme I) [Methanothermobacter thermautotrophicus]; 7 (assay at) [Methanothermobacter thermautotrophicus]; 7.5-8 (isoenzyme II) [Methanothermobacter thermautotrophicus]
Temperature optimum: 65 °C (assay at) [Methanothermobacter thermautotrophicus]; 68-70 °C (both isoenzymes) [Methanothermobacter thermautotrophicus]
Stability: activity is stabilized by high concentrations of ammonium sulfate [Methanothermobacter thermautotrophicus]
Storage: -70°C, rapidly frozen, yellow precipitate, suspended in 100%-saturated ammonium sulfate, stored unter N2, remains active [Methanothermobacter thermautotrophicus]
Oxidation stability: high concentrations of both H2 and CO2 favour the expression of isoenzyme II, low concentrations favour the expression of isoenzyme I [Methanothermobacter thermautotrophicus]
Purification: copurification of isoenzymes, separation of isoenzymes by anion-exchange chromatography [Methanothermobacter thermautotrophicus]; hydrophobic interaction chromatography, Sepharose beads which contain antibodies specific for each isoenzyme, immunoadsorption method [Methanothermobacter thermautotrophicus]; under 5% H2/95% N2 condition, fractionated ammonium sulfate precipitation [Methanothermobacter thermautotrophicus]

Rospert, S.; Voges, M.; Berkessel, A.; Albracht, S.P.J.; Thauer, R.K. Substrate-analog-induced changes in the nickel-EPR spectrum of active methyl-coenzyme-M reductase from Methanobacterium thermoautotrophicum (1992), Eur. J. Biochem., 210, 101-107.
Organisms: Methanothermobacter thermautotrophicus, Methanothermobacter thermautotrophicus Marburg / DSM 2133
Natural substrates and products: methyl coenzyme M + coenzyme B -> methane + CoM-S-S-CoB (final step in methane formation in all methanogenic archaea) [Methanothermobacter thermautotrophicus, Methanothermobacter thermautotrophicus Marburg / DSM 2133]
Cofactors: F-430 [Methanothermobacter thermautotrophicus]
Metals and ions: Ni(2+) [Methanothermobacter thermautotrophicus]
Inhibitors (-): 3-bromopropanesulfonate (complete inhibition at 0.02 mM; most potent inhibitor, competitive with respect to methyl-coenzyme M) [Methanothermobacter thermautotrophicus]; 3-fluoropropanesulfonate [Methanothermobacter thermautotrophicus]; 3-iodopropanesulfonate [Methanothermobacter thermautotrophicus]; 7-bromoheptanoylthreonine phosphate (substrate analogue of coenzyme B in which the thiol group is substituted by bromine, potent inhibitor, competitive with respect to methyl-coenzyme M and B) [Methanothermobacter thermautotrophicus]; inhibitors are substrate analogues [Methanothermobacter thermautotrophicus]
Ki: 0.00005 mM for 3-bromopropanesulfonate [Methanothermobacter thermautotrophicus]; 0.001 mM for 3-iodopropanesulfonate (below) [Methanothermobacter thermautotrophicus]; 0.005 mM for 7-bromoheptanoylthreonine phosphate [Methanothermobacter thermautotrophicus]; 0.05 mM for 3-fluoropropanesulfonate (below) [Methanothermobacter thermautotrophicus]
KM: 4 mM for methyl coenzyme M [Methanothermobacter thermautotrophicus]
Specific activity: the active state of the enzyme is the reduced state [Methanothermobacter thermautotrophicus]; 3 µmol/min/mg (extract of H2-reduced cells) [Methanothermobacter thermautotrophicus]
Molecular weight: 300000 Da [Methanothermobacter thermautotrophicus]
Stability: methyl-coenzyme M stabilizes enzyme activity [Methanothermobacter thermautotrophicus]
Purification: under 5% H2/95% N2 condition, fractionated ammonium sulfate precipitation [Methanothermobacter thermautotrophicus]

Rospert, S.; Boecher, R.; Albracht, S.P.J.; Thauer, R.K. Methyl-coenzyme M reductase preparations with high specific activity from hydrogen-preincubated cells of Methanobacterium thermoautotrophicum (1991), FEBS Lett., 291, 371-375.
Organisms: Methanothermobacter thermautotrophicus, Methanothermobacter thermautotrophicus Marburg / DSM 2133
Protein: cells preincubated with 100% H2 before desintegration, prduces two isoenzymes [Methanothermobacter thermautotrophicus]
Natural substrates and products: methyl coenzyme M + coenzyme B -> methane + CoM-S-S-CoB (energy metabolism of all methanogenic archaea) [Methanothermobacter thermautotrophicus, Methanothermobacter thermautotrophicus Marburg / DSM 2133]
Substrates and products: methyl-coenzyme M + coenzyme B -> methane + CoM-S-S-CoB [Methanothermobacter thermautotrophicus, Methanothermobacter thermautotrophicus Marburg / DSM 2133]
Cofactors: F-430 (2 mol coenzyme F-430/mol enzyme) [Methanothermobacter thermautotrophicus]; F-430 (2 mol nickel porphinoid/mol enzyme, prosthetic group) [Methanothermobacter thermautotrophicus]
Metals and ions: Ni(2+) (involved in catalytic mechanism) [Methanothermobacter thermautotrophicus]
Specific activity: enzyme shows only little activity in ox1 state, highly active in red1 or red2 form [Methanothermobacter thermautotrophicus]; 0.72 µmol/min/mg (CO2-oxidized cells) [Methanothermobacter thermautotrophicus]; 20.1 µmol/min/mg (purification from H2-reduced cells) [Methanothermobacter thermautotrophicus]
Subunits: hexamer (alpha2,beta2,gamma2) [Methanothermobacter thermautotrophicus]
Molecular weight: 300000 Da [Methanothermobacter thermautotrophicus]
pH optimum: 7 (assay at) [Methanothermobacter thermautotrophicus]
Temperature optimum: 60 °C (assay) [Methanothermobacter thermautotrophicus]
Stability: methyl-coenzyme M stabilizes enzyme activity [Methanothermobacter thermautotrophicus]
Storage: 0°C, enzyme preparation, 100% H2 [Methanothermobacter thermautotrophicus]
Purification: all buffers that are used during purification process are supplemented with stabilising methyl coenzyme M, further chromatography steps with phenyl-superose, Mono-Q and Sephadex G25 result in 90% loss of specific activity [Methanothermobacter thermautotrophicus]; under 5% H2/95% N2 condition, fractionated ammonium sulfate precipitation [Methanothermobacter thermautotrophicus]

Jablonski, P.E.; Ferry, J.G. Purification and properties of methyl coenzyme M methylreductase from acetate-grown Methanosarcina thermophila (1991), J. Bacteriol., 173, 2481-2487.
Organisms: Methanosarcina thermophila
Protein: TM-1, acetate grown
Natural substrates and products: methyl coenzyme M + coenzyme B -> methane + CoM-S-S-CoB
Cofactors: F-430 (1 mol coenzyme F-430/mol enzyme)
Activators (+): ATP (stimulates the reactivation); reduced ferredoxin (reactivation after purification); Ti(III) citrate (reactivation after isolation)
KM: 0.0033 mM for methyl coenzyme M; 0.059 mM for coenzyme B
Specific activity: 0.224 µmol/min/mg
Localisation: no activity found in membrane fraction
Subunits: trimer (1 * 69000, 1 * 42000 and 1 * 33000, alpha, beta and gamma)
Molecular weight: 33000 Da (1 * 69000, 1 * 42000 and 1 * 33000, alpha, beta and gamma); 42000 Da (1 * 69000, 1 * 42000 and 1 * 33000, alpha, beta and gamma); 69000 Da (1 * 69000, 1 * 42000 and 1 * 33000, alpha, beta and gamma); 132000 Da (nondenaturing slab gel electrophoresis); 141000 Da (gel filtration); 144000 Da
pH optimum: 6.5-7
Temperature optimum: 60 °C
Thermal stability: 4 °C (11 h, fully active); 23 °C (N2 atmosphere, 2 h, 28% loss of original activity)
Storage: 4°C, 11 h, fully active; liquid N2, 50 mM potassium phosphate buffer, pH 7.0, 1 M potassium acetate, 10 mM 2-mercaptoethanol, 10% w/v glycerol; three freeze-thaw cycles, fully active
Purification: sucrose density gradient cetrifugation, Q-Sepharose, Phenyl-Superose 5/5 column, anaerobic

Jetten, M.S.M.; Stams, A.J.M.; Zehnder, A.J.B. Purification and some properties of the methyl-CoM reductase of Methanothrix soehngenii (1990), FEMS Microbiol. Lett., 66, 183-186.
Organisms: Methanothrix soehngenii
Protein: DSM 2139
Substrates and products: methyl-coenzyme M + coenzyme B -> methane + CoM-S-S-CoB
Cofactors: F-430 (contains two tightly bound molecules of coenzyme F-430)
Activators (+): Ti(III) citrate (prevents enzyme inactivation by oxygen)
KM: 0.023 mM for coenzyme B; 2 mM for methyl-coenzyme M
Specific activity: 0.051 µmol/min/mg
Subunits: trimer (1 * 63900, 1 * 41700, 1 * 30400, SDS-PAGE)
Molecular weight: 30400 Da (1 * 63900, 1 * 41700, 1 * 30400, SDS-PAGE); 41700 Da (1 * 63900, 1 * 41700, 1 * 30400, SDS-PAGE); 63900 Da (1 * 63900, 1 * 41700, 1 * 30400, SDS-PAGE); 280000 Da (gel filtration)
pH optimum: 7 (60 nmol of methane are formed per minute per mg protein)
Temperature optimum: 37 °C (assay at)
Storage: -20°C, stored under N2 atmosphere, 50 mM anaerobic Tris-HCl, pH 7.6, 150 mM NaCl, 1 mM Ti(III) citrate; 4°C
Purification: Q-Sepharose, Phenyl-Superose HR 5/5, Superose 6 HR 10/30 column

Shima, S.; Goubeaud, M.; Vinzenz, D.; Thauer, R.K.; Ermler, U. Crystallization and preliminary X-ray diffraction studies of methyl-coenzyme M reductase from methanobacterium thermoautotrophicum (1997), J. Biochem., 121, 829-830.
Organisms: Methanothermobacter thermautotrophicus, Methanothermobacter thermautotrophicus Marburg / DSM 2133
Natural substrates and products: methyl coenzyme M + coenzyme B -> methane + CoM-S-S-CoB (final step in methane formation in all methanogenic archaea) [Methanothermobacter thermautotrophicus, Methanothermobacter thermautotrophicus Marburg / DSM 2133]
Cofactors: F-430 (2 mol coenzyme F-430/mol enzyme) [Methanothermobacter thermautotrophicus]; F-430 (2 mol nickel porphinoid/mol enzyme, prosthetic group) [Methanothermobacter thermautotrophicus]
Metals and ions: Ni(2+) [Methanothermobacter thermautotrophicus]
Subunits: hexamer (alpha2,beta2,gamma2) [Methanothermobacter thermautotrophicus]
Molecular weight: 300000 Da [Methanothermobacter thermautotrophicus]
Crystal structure: hanging drop vapor diffusion method, crystal form M obtained with 2-methyl-2,4-pentanediol grown within two months, form P grows from polyethylene glycol 400 within two weeks at 4°C, both crystal forms have one molecule per assymetric unit [Methanothermobacter thermautotrophicus]
Purification: anaerobic conditions [Methanothermobacter thermautotrophicus]

Cheesman, M.R.; Ankel-Fuchs, D.; Thauer, R.K.; Thompson, A.J. The magnetic properties of the nickel cofactor F430 in the enzyme methyl-coenzyme M reductase of Methanobacterium thermoautotrophicum (1989), Biochem. J., 260, 613-616.
Organisms: Methanothermobacter thermautotrophicus, Methanothermobacter thermautotrophicus Marburg / DSM 2133
Natural substrates and products: methyl coenzyme M + coenzyme B -> methane + CoM-S-S-CoB (final step in methane formation in all methanogenic archaea) [Methanothermobacter thermautotrophicus, Methanothermobacter thermautotrophicus Marburg / DSM 2133]
Cofactors: F-430 (the extracted form in aqueous solution and protein-bound form are studied by using low-temperature magnetic-circular-dichroism spectroscopy. Tightly bound nickel tetrapyrrole cofactor) [Methanothermobacter thermautotrophicus]; F-430 (2 mol coenzyme F-430/mol enzyme) [Methanothermobacter thermautotrophicus]
Metals and ions: Ni2+ (high-spin paramagnetic nickel(II) state for both, extracted and protein-bound form) [Methanothermobacter thermautotrophicus]
Specific activity: purified protein shows less than 1% of the activity predictable from rates of formation of methane in vivo [Methanothermobacter thermautotrophicus]; 0.1 µmol/min/mg [Methanothermobacter thermautotrophicus]
Subunits: hexamer (alpha2,beta2,gamma2) [Methanothermobacter thermautotrophicus]
Molecular weight: 300000 Da [Methanothermobacter thermautotrophicus]

Ellermann, J.; Rospert, S.; Thauer, R.K.; Bokranz, M.; Klein, A.; Voges, M.; Berkessel, A. Methyl-coenzyme-M reductase from Methanobacterium thermoautotrophicum (strain Marburg). Purity, activity and novel inhibitors (1989), Eur. J. Biochem., 184, 63-68.
Organisms: Methanothermobacter thermautotrophicus, Methanothermobacter thermautotrophicus Marburg / DSM 2133
Substrates and products: methyl-coenzyme M + coenzyme B -> methane + CoM-S-S-CoB [Methanothermobacter thermautotrophicus, Methanothermobacter thermautotrophicus Marburg / DSM 2133]
Metals and ions: Ni(2+) (nickel-porphinoid-containing protein) [Methanothermobacter thermautotrophicus]
Activators (+): ADP (in absence of reducing agents) [Methanothermobacter thermautotrophicus]; arsenate (in absence of reducing agents) [Methanothermobacter thermautotrophicus]; ATP [Methanothermobacter thermautotrophicus]; Cobalamin [Methanothermobacter thermautotrophicus]; dithiothreitol [Methanothermobacter thermautotrophicus]; EDTA (in absence of reducing agents) [Methanothermobacter thermautotrophicus]; activated enzyme immediately loses 97% of activity when assayed in the absence of Ti(III) citrate, dithiothreitol and cobalamin, that shows the requirement of these reductants for maximal activity [Methanothermobacter thermautotrophicus]; phosphate (in absence of reducing agents) [Methanothermobacter thermautotrophicus]; sulfate (in absence of reducing agents) [Methanothermobacter thermautotrophicus]; Ti(III) citrate [Methanothermobacter thermautotrophicus]
Inhibitors (-): 2-azidoethanesulfonate (competitive, reversible) [Methanothermobacter thermautotrophicus]; 2-bromoethanesulfonate [Methanothermobacter thermautotrophicus]; 3-azidopropanesulfonate [Methanothermobacter thermautotrophicus]; 3-bromopropanesulfonate (competitive, reversible, 50% inhibition at 0.00007 mM) [Methanothermobacter thermautotrophicus]; 3-hydroxypropanesulfonate [Methanothermobacter thermautotrophicus]; 4-bromobutanesulfonate [Methanothermobacter thermautotrophicus]; chloromethanesulfonate [Methanothermobacter thermautotrophicus]; ethanol (concentrations above 0.005 ml/0.2 ml assay) [Methanothermobacter thermautotrophicus]
Ki: 0.00005 mM for 3-bromopropanesulfonate [Methanothermobacter thermautotrophicus]; 0.001 mM for 2-azidoethanesulfonate [Methanothermobacter thermautotrophicus]; 0.004 mM for 2-bromoethanesulfonate [Methanothermobacter thermautotrophicus]; 0.006 mM for 4-bromobutanesulfonate [Methanothermobacter thermautotrophicus]; 0.04 mM for 3-azidopropanesulfonate [Methanothermobacter thermautotrophicus]; 0.25 mM for chloromethanesulfonate [Methanothermobacter thermautotrophicus]; 4 mM for 3-hydroxypropanesulfonate [Methanothermobacter thermautotrophicus]
KM: 0.075 mM for coenzyme B [Methanothermobacter thermautotrophicus]
Specific activity: 2.5 µmol/min/mg (purified, addition of Ti(III) citrate, dithiothreitol and cobalamin) [Methanothermobacter thermautotrophicus]; 3-5 µmol/min/mg (cell extract) [Methanothermobacter thermautotrophicus]
Subunits: hexamer (alpha2,beta2,gamma2) [Methanothermobacter thermautotrophicus]; hexamer (2 * 66000, 2 * 48000, 2 * 37000, SDS-PAGE) [Methanothermobacter thermautotrophicus]
Molecular weight: operon contains two additional polypeptides of 15752 and 21210 Da with unknown functions [Methanothermobacter thermautotrophicus]; 37000 Da (2 * 66000, 2 * 48000, 2 * 37000, SDS-PAGE) [Methanothermobacter thermautotrophicus]; 48000 Da (2 * 66000, 2 * 48000, 2 * 37000, SDS-PAGE) [Methanothermobacter thermautotrophicus]; 66000 Da (2 * 66000, 2 * 48000, 2 * 37000, SDS-PAGE) [Methanothermobacter thermautotrophicus]; 300000 Da [Methanothermobacter thermautotrophicus]
pH optimum: 7 (assay at) [Methanothermobacter thermautotrophicus]
Temperature optimum: 62 °C (assay) [Methanothermobacter thermautotrophicus]
Storage: -80°C, under N2 atmosphere, 50 mM PIPES, pH 7.2, 40% v/v glycerol, placed in H2 gas phase, stable for weeks [Methanothermobacter thermautotrophicus]
Cloning: expression of two ORF gene products in Escherichia coli DS 410, expressed proteins are suggested to be important for enzyme activity, but neither stimulatory nor inhibitory effects of these gene products are determined [Methanothermobacter thermautotrophicus]
Purification: membrane filtration, on Mono Q, Superose-6 and Phenyl-Superose column [Methanothermobacter thermautotrophicus]

Ellermann, J.; Hedderich, R.; Boecher, R.; Thauer, R.K. The final step in methane formation. Investigations with highly purified methyl-CoM reductase (component C) from Methanobacterium thermoautotrophicum (strain Marburg) (1988), Eur. J. Biochem., 172, 669-677.
Organisms: Methanothermobacter thermautotrophicus, Methanothermobacter thermautotrophicus Marburg / DSM 2133
Natural substrates and products: methyl coenzyme M + coenzyme B -> methane + CoM-S-S-CoB (final step in methane formation in all methanogenic archaea) [Methanothermobacter thermautotrophicus, Methanothermobacter thermautotrophicus Marburg / DSM 2133]
Substrates and products: methyl-coenzyme M + coenzyme B -> methane + CoM-S-S-CoB (specific for L-enantiomer of coenzyme B) [Methanothermobacter thermautotrophicus, Methanothermobacter thermautotrophicus Marburg / DSM 2133]
Cofactors: F-430 (1.6-1.8 mol F-430/mol enzyme) [Methanothermobacter thermautotrophicus]; F-430 (nickel porphinoid coenzyme M) [Methanothermobacter thermautotrophicus]
Metals and ions: Ni(2+) [Methanothermobacter thermautotrophicus]
Activators (+): Cobalamin (aquocobalamin) [Methanothermobacter thermautotrophicus]; dithiothreitol [Methanothermobacter thermautotrophicus]; maximal stimulation with 0.3 mM aquocobalamin and 0.15 mM Ti(III) citrate [Methanothermobacter thermautotrophicus]; reduced corrinoids [Methanothermobacter thermautotrophicus]; Ti(III) citrate [Methanothermobacter thermautotrophicus]
Inhibitors (-): 2-bromoethanesulfonate (competitive with methyl coenzyme M) [Methanothermobacter thermautotrophicus]; CoM-S-S-CoB (50% inhibition at 0.6 mM) [Methanothermobacter thermautotrophicus]; N-6-mercaptohexanoylthreonine phosphate (competitive with coenzyme B) [Methanothermobacter thermautotrophicus]; N-7(methylthio)-heptanoylthreonine phosphate (competitive with coenzyme B) [Methanothermobacter thermautotrophicus]; N-8-mercaptooctanoylthreonine phosphate (competitive with coenzyme B) [Methanothermobacter thermautotrophicus]
Ki: 0.0001 mM for N-6-mercaptohexanoylthreonine phosphate (competitive with coenzyme B) [Methanothermobacter thermautotrophicus]
KM: 4 mM for methyl coenzyme M [Methanothermobacter thermautotrophicus]
Specific activity: 0.075 µmol/min/mg (up tp) [Methanothermobacter thermautotrophicus]; 0.5-2 µmol/min/mg (in presence of dithiothreitol and of reduced corrinoids or Ti(III) citrate) [Methanothermobacter thermautotrophicus]; 1-2 µmol/min/mg (in presence of 15 mM dithiothreitol and 0.3 mM aquocobalamin or 0.15 mM Ti(III) citrate) [Methanothermobacter thermautotrophicus]; 3-5 µmol/min/mg (cell extract) [Methanothermobacter thermautotrophicus]; 3-5 µmol/min/mg (drops to 1% after cell breakage) [Methanothermobacter thermautotrophicus]
Localisation: cytoplasm (soluble) [Methanothermobacter thermautotrophicus]; membrane (on the inner surface of the cytoplasmic membrane) [Methanothermobacter thermautotrophicus]
Subunits: hexamer (alpha2,beta2,gamma2) [Methanothermobacter thermautotrophicus]; hexamer (2 * 66000, 2 * 48000, 2 * 37000, SDS-PAGE) [Methanothermobacter thermautotrophicus]
Molecular weight: operon contains two additional polypeptides of 15752 and 21210 Da with unknown functions [Methanothermobacter thermautotrophicus]; 37000 Da (2 * 66000, 2 * 48000, 2 * 37000, SDS-PAGE) [Methanothermobacter thermautotrophicus]; 48000 Da (2 * 66000, 2 * 48000, 2 * 37000, SDS-PAGE) [Methanothermobacter thermautotrophicus]; 66000 Da (2 * 66000, 2 * 48000, 2 * 37000, SDS-PAGE) [Methanothermobacter thermautotrophicus]; 150000 Da (PAGE) [Methanothermobacter thermautotrophicus]; 300000 Da (gel filtration) [Methanothermobacter thermautotrophicus]
pH optimum: 6.7 (assay at) [Methanothermobacter thermautotrophicus]
Temperature optimum: 65 °C (assay at) [Methanothermobacter thermautotrophicus]
Storage: 4°C, under N2 atmosphere, 50 mM potassium phosphate, pH 6.7, 50% decrease of specific acitivity within 12 hours [Methanothermobacter thermautotrophicus]
Purification: membrane filtration, on Mono Q, Superose-6 and Phenyl-Superose column [Methanothermobacter thermautotrophicus]

Rouviere, P.E.; Bobik, T.A.; Wolfe, R.S. Reductive activation of the methyl coenzyme M methylreductase system of Methanobacterium thermoautotrophicum.DELTA.H (1988), J. Bacteriol., 170, 3946-3952.
Organisms: Methanothermobacter thermautotrophicus, Methanothermobacter thermautotrophicus DELTAH
Protein: deltaH [Methanothermobacter thermautotrophicus, Methanothermobacter thermautotrophicus DELTAH]
Natural substrates and products: methyl coenzyme M + coenzyme B -> methane + CoM-S-S-CoB (reductive methylation) [Methanothermobacter thermautotrophicus, Methanothermobacter thermautotrophicus DELTAH]
Substrates and products: methyl-coenzyme M + coenzyme B -> methane + CoM-S-S-CoB (methane formation only under H2 not under N2 atmosphere. ATP and FAD also required. Ti(III) citrate can be used as electron source under N2 atmosphere. Dithiothreitol and cyanocobalamin under H2 can also be used for methanogenesis) [Methanothermobacter thermautotrophicus, Methanothermobacter thermautotrophicus DELTAH]; dual requirement for electron donors [Methanothermobacter thermautotrophicus, Methanothermobacter thermautotrophicus DELTAH]
Cofactors: F-430 [Methanothermobacter thermautotrophicus]
Metals and ions: Ni(2+) (not detected) [Methanothermobacter thermautotrophicus]; Ni2+ [Methanothermobacter thermautotrophicus]
Activators (+): ATP (absolute requirement, activation of the methylreductase system and not at the catalytic level) [Methanothermobacter thermautotrophicus]; CN-B12 [Methanothermobacter thermautotrophicus]; coenzyme F-420 (enzyme system is stimulated) [Methanothermobacter thermautotrophicus]; dithiothreitol [Methanothermobacter thermautotrophicus]; H2 (suggested to be involved in the activation of the methylreductase, preincubation) [Methanothermobacter thermautotrophicus]; Ti(III) citrate (artificial electron donor, if used as electron source component A1 is no longer required) [Methanothermobacter thermautotrophicus]; vitamin B12 (enzyme system is stimulated) [Methanothermobacter thermautotrophicus]
KM: 0.45 mM for coenzyme B [Methanothermobacter thermautotrophicus]
Specific activity: 1.9 µmol/min/mg (for component C) [Methanothermobacter thermautotrophicus]
Subunits: four protein components: A1 (coenzyme F-420-reducing hydrogenase), A2, A3 (methylviologen-reducing hydrogenase) and C as well as catalytic amounts of ATP, vitamin B12 and the disulfide of 7-mercaptoheptanoylthreonine in addition to Ti(III) citrate, component A1 is no longer required, component A1 and A3 500000 Da from gel-filtration [Methanothermobacter thermautotrophicus]
Temperature optimum: 60 °C (assay) [Methanothermobacter thermautotrophicus]
Storage: 4°C, component C, 96% homogeneous, under N2 atmosphere, several months without any loss of activity in multicomponent assay [Methanothermobacter thermautotrophicus]
Purification: anaerobic, different components purified seperately, component C ion-exchange chromatography, hydrophobic interaction chromatography, component A2 affinity chromatography, ion-exchange chromatography, component A1 and A3 are obtained by gel filtration, hydrophobic interaction chromatography [Methanothermobacter thermautotrophicus]

Bobik, T.A.; Olson, K.D.; Noll, K.M.; Wolfe, R.S. Evidence that the heterodisulfide of coenzyme M and 7-mercaptoheptanoylthreonine phosphate is a product of the methylreductase reaction in Methanobacterium (1987), Biochem. Biophys. Res. Commun., 149, 455-460.
Organisms: Methanothermobacter thermautotrophicus, Methanothermobacter thermautotrophicus DELTAH
Protein: ATCC 29096; deltaH [Methanothermobacter thermautotrophicus]; deltaH [Methanothermobacter thermautotrophicus DELTAH]
Substrates and products: methyl-coenzyme M + coenzyme B -> methane + CoM-S-S-CoB [Methanothermobacter thermautotrophicus, Methanothermobacter thermautotrophicus DELTAH]
Cofactors: F-430 (2 mol coenzyme F-430/mol enzyme) [Methanothermobacter thermautotrophicus]
Activators (+): Ti(III) citrate (nickel tetrahydrocorphin) [Methanothermobacter thermautotrophicus]
Inhibitors (-): coenzyme M [Methanothermobacter thermautotrophicus]
Subunits: hexamer (alpha2,beta2,gamma2) [Methanothermobacter thermautotrophicus]
Molecular weight: 300000 Da [Methanothermobacter thermautotrophicus]
Temperature optimum: 60 °C (assay) [Methanothermobacter thermautotrophicus]
Storage: -20°C, 50 mM potassium PIPES buffer, pH 6.2, 15 mM MgCl2, 10 mM 2-mercaptoethanol [Methanothermobacter thermautotrophicus]